# NR1I2 (nuclear receptor subfamily 1 group I member 2)

Organism: Homo sapiens
Source: HTRIdb
Content: experimentally verified transcription factor binding to human genes, grouped by technique and paper

Chromatin Immunoprecipitation, PMID 15331348 (1):
- CYP7A1 (cytochrome P450 family 7 subfamily A member 1)

Chromatin Immunoprecipitation, PMID 19129222 (149):
A2ML1 ADAMTSL4 ALG1 ALG1L1P AP1G1 ARAP1 ARAP3 ARFGEF2 ARID3C ARNT2 ASS1 ATG4C ATXN2 AURKB B4GALT1 BBC3 BCL9L BPHL CA11 CCM2L CDH23 CEP112 CES1 CFL1 CLMP
CNBD1 COPS3 CRCP CSHL1 CYP3AP2 CYP4F12 CYP4F22 DALRD3 DBP DDX60L DNAAF2 DNAAF4 DPF3 DPY19L1 EEF2KMT EFEMP2 EIF2S1 EIF2S2P1 FAM167A FOCAD FOXP1 GADD45B GALNT14 GALNT18 GALT
GATAD2A GH1 GLDC GOLGA1 GORASP1 GRM1 HIVEP3 HPF1P1 IGLL3P IMPDH2 ITPRIP KCNG2 KCNK5 KCNV2 KDM8 KLF2 KLHL29 LINC00654 LMAN2L LMF1 LOC401131 LRR1 MAP2K1 MAP3K20 MC2R
MED29 MFFP3 MGAT2 MICAL3 MTHFD1L MTSS1 MUC6 MUS81 MYT1L NBPF15 NDUFAF3 NFIC NPAS3 NSMCE1 PATJ PHLPP2 PINX1 PLEK2 PLEKHA2 PLEKHG2 PRICKLE3 PRKCZ PRLR PRXL2A PSAP
PTPRN2 QRICH1 RAET1G RASSF3 RGS6 RPL36AL RPS13 SCNN1A SGPP1 SHANK1 SIGMAR1 SLC17A9 SLC25A42 SLC38A1 SLC40A1 SLC43A1 SLC6A3 SMC5 SMS SNORD14A SNX32 SORBS2 SPHK2 SYP TAF2
TBC1D14 TINCR TMEM131L TMEM50A TNFRSF1A TNIP2 TNRC6A TPM4 TRIB2 TSSK6 TTC21A TTC7A TTPA TUBB VAMP4 VAMP7 VENTX WDR48 WDR6 WSCD2 ZBTB20 ZFP36 ZFYVE26 ZNF281

Electrophoretic Mobility Shift Assay, PMID 12869636 (1):
- CYP2C19 (cytochrome P450 family 2 subfamily C member 19)

Electrophoretic Mobility Shift Assay, PMID 16608838 (1):
- CYP3A4 (cytochrome P450 family 3 subfamily A member 4)
